Curated chemical-gene interactions, Comparative Toxicogenomics Database
Organism: Homo sapiens

The compound binds to protein:
- ALB (PMID 15328891)

Compound: promen (MeSH C120980)
